RHEA:66144: 5-methoxytryptamine + acetyl-CoA = melatonin + CoA + H(+)

Left side:
- 5-methoxytryptamine [5-methoxytryptamine(1+)]: CHEBI:166874; formula C11H15N2O, charge 1; SMILES COc1ccc2[nH]cc(CC[NH3+])c2c1
- acetyl-CoA [acetyl-CoA(4−)]: CHEBI:57288; formula C23H34N7O17P3S, charge -4; SMILES CC(=O)SCCNC(=O)CCNC(=O)[C@H](O)C(C)(C)COP(=O)([O-])OP(=O)([O-])OC[C@H]1O[C@@H](n2cnc3c(N)ncnc32)[C@H](O)[C@@H]1OP(=O)([O-])[O-]
Right side:
- melatonin: CHEBI:16796; formula C13H16N2O2, charge 0; SMILES COc1ccc2[nH]cc(CCNC(C)=O)c2c1
- CoA [coenzyme A(4−)]: CHEBI:57287; formula C21H32N7O16P3S, charge -4; SMILES CC(C)(COP(=O)([O-])OP(=O)([O-])OC[C@H]1O[C@@H](n2cnc3c(N)ncnc32)[C@H](O)[C@@H]1OP(=O)([O-])[O-])[C@@H](O)C(=O)NCCC(=O)NCCS
- H(+) [hydron]: CHEBI:15378; formula H, charge 1; SMILES [H+]
Reaction SMILES (left to right): COC1=C/C=C2\NC=C(CC[NH3+])\C2=C\1.CC(=O)SCCNC(=O)CCNC(=O)[C@H](O)C(C)(C)COP(=O)([O-])OP(=O)([O-])OC[C@H]1O[C@@H](N2C=NC3=C2N=CN=C3N)[C@H](O)[C@@H]1OP(=O)([O-])[O-]>>COC1=C/C=C2/NC=C(CCNC(C)=O)/C2=C\1.CC(C)(COP(=O)([O-])OP(=O)([O-])OC[C@H]1O[C@@H](N2C=NC3=C2N=CN=C3N)[C@H](O)[C@@H]1OP(=O)([O-])[O-])[C@@H](O)C(=O)NCCC(=O)NCCS.[H+]
Status: approved, chemically balanced.
Gene Ontology function: GO:0004059 aralkylamine N-acetyltransferase activity
Specific form of: a 2-arylethylamine + acetyl-CoA = an N-acetyl-2-arylethylamine + CoA + H(+) (RHEA:20497)

Enzymes curated in Swiss-Prot (7 proteins, 4 organisms):
- Arabidopsis thaliana (Mouse-ear cress): NSI, GCN5-related N-acetyltransferase 2, chloroplastic (Q7X9V3; experimental; PMID:25250906); SNAT2, GCN5-related N-acetyltransferase 1, chloroplastic (Q9C666; experimental; PMID:31698875)
- Drosophila melanogaster (Fruit fly): speck, Arylalkylamine N-acetyltransferase 1 (Q94521; experimental; PMID:25406072); AANATL2, Arylalkylamine N-acetyltransferase-like 2 (Q9VMG0; physiological direction left-to-right; experimental; PMID:26476413)
- Oryza sativa subsp. japonica (Rice): SNAT1, Serotonin N-acetyltransferase 1, chloroplastic (Q5KQI6; physiological direction left-to-right; experimental; PMID:27121038); SNAT2, Serotonin N-acetyltransferase 2, chloroplastic (Q6Z1Y6; physiological direction left-to-right; experimental; PMID:27121038)
- Saccharomyces cerevisiae (strain ATCC 204508 / S288c) (Baker's yeast): IAT4, Indolamine N-acetyltransferase 4 (Q04170; physiological direction left-to-right; experimental; PMID:40344241)

Literature: PMID:22998587, PMID:25406072, PMID:27121038, PMID:25250906
